EC 1.13.11.40: arachidonate 8-lipoxygenase

Reaction catalysed:
- (5Z,8Z,11Z,14Z)-eicosatetraenoate + O2 = (8R)-hydroperoxy-(5Z,9E,11Z,14Z)-eicosatetraenoate
Other names: 8-lipoxygenase
Comments:
- An enzyme from the coral Pseudoplexaura porosa.
Class: Oxidoreductases (EC 1.-.-.-) > Acting on single donors with incorporation of molecular oxygen (oxygenases). The oxygen incorporated need not be derived from O2 (EC 1.13.-.-) > With incorporation of two atoms of oxygen (EC 1.13.11.-)
Rhea reactions: (5Z,8Z,11Z,14Z)-eicosatetraenoate + O2 = (8R)-hydroperoxy-(5Z,9E,11Z,14Z)-eicosatetraenoate (RHEA:14985)
Cofactors recorded on its proteins: Ca(2+) (1), Fe cation (1), heme (1)
Pathways recorded on its proteins:
- Lipid metabolism; arachidonate metabolism (1)
- Lipid metabolism; fatty acid metabolism (1)

Swiss-Prot proteins (1 in 1 organisms):
- Plexaura homomalla (Black sea rod): O16025
